ELANE: innate immunity interactions
Curated in InnateDB. Organism: Homo sapiens.

ELANE cleaves IL33 (protein cleavage; IL33 as enzyme target, ELANE as enzyme). detection by mass spectrometry, PMID 22307629